Organism: Homo sapiens

Complexes listed under this subunit:
1. [this subunit] x2 [PDB; PDB:2i6k]

Subunit: IDI1